Pathway: pyruvate fermentation to lactate
Organism: Limosilactobacillus fermentum (strain NBRC 3956 / LMG 18251) (Lactobacillus fermentum)

Class: Fermentation

Sub-pathway: (S)-lactate from pyruvate
Step 1 of 1: L-lactate dehydrogenase, gene ldh (LAF_0806), UniProt B2GBW0, EC 1.1.1.27
  (S)-lactate + NAD(+) = pyruvate + NADH + H(+) [RHEA:23444]
  Location: Cytoplasm
  Evidence for the pathway: by sequence model
